Pathway figure: Receptor signaling pathways upstream of TRAF6
Paper: Immune Control by TRAF6-Mediated Pathways of Epithelial Cells in the EIME (Epithelial Immune Microenvironment). Teruki Dainichi, et al. Front Immunol. 2019;10:1107. PMC6532024, F2
Automatic matches of the figure's words to Homo sapiens gene names (unchecked): RIGI, NOD2, RIPK2, IRAK1, XIAP, MAVS, TRAF6, ECSIT, TBCEL, CD40, CARD11, CARD14, BCL10, MALT1

Caption: Receptor signaling pathways upstream of TRAF6. (A) TLR/IL-1 family pathways. Receptor–ligand bindings cause the association between IRAK4/1 and TRAF6 and subsequent activation of TRAF6 in a MyD88-dependent manner. TRAF6 E3 activity mediates K63-linked ubiquitination of IRAK1, NEMO/IKKγ, and TRAF6 itself, resulting in the activation of NF-κB and MAPKs. (B) An NLR pathway. The binding of bacterial MDP or viral RNAs to NOD2 results in the association between RIPK2 and TRAF6, and subsequent activation of TRAF6. K63-linked ubiquitination of RIPK2 is expected to be mediated by another E3 ligase XIAP. (C) An RLR pathway. The binding of viral RNAs to RIG-I or MDA5 mediates MAVS polymerization at mitochondria and subsequent binding and activation of TRAF6. mtROS is also involved in the MAVS polymerization. TLR signaling mediates mtROS production via TRAF6 mitochondrial translocation and subsequent binding and polyubiquitination of ECSIT. (D) CBM signalosome complex-dependent pathways. The formation of a CBM complex is triggered by activation of CARD proteins: CARD11 (CARMA1) in the TCR/BCR pathway in T/B cells, respectively; CARD9 in the CLR pathway in DCs; and CARD14/CARMA2 in keratinocytes although its upstream receptor remains unidentified. TRAF6 is associated with the CBM complex, and TRAF6 E3 ligase activity mediates K63-linked ubiquitination of MALT1, NEMO/IKKγ, and TRAF6 itself. (E) An IL-17 pathway. The ligation of IL-17 cytokines to IL-17R recruits ACT1, which bridges the IL-17R and TRAF6 and promotes the E3 ligase activity of TRAF6. ACT1 also associates with BAFFR in B and T cells and CD40 in B cells and phagocytes, and is expected to regulate these receptor signaling pathways. (F) Other TRAF6-dependent pathways. A CD40 pathway in B cells, phagocytes and other cells; an OX40 pathway in T cells; a RANKL pathway in osteoclasts; and a TGFβRI pathway in various cells. ACT1, NF-κB activator 1; ASK1, apoptosis signal-regulating kinase 1; BCL10, B-cell lymphoma/leukemia 10; CARD, caspase recruitment domain-containing protein; DC, dendritic cell; ECSIT, evolutionarily conserved signaling intermediate in Toll pathways; IKK, IκB kinase; IRAK, interleukin-1 receptor-associated kinase, MALT1, mucosa associated lymphoid tissue lymphoma translocation gene 1; MAVS, mitochondrial antiviral signaling protein; MDA5, melanoma differentiation-associated gene 5; MDP, muramyl dipeptide; mtROS, mitochondrial reactive oxygen species; MyD88, myeloid differentiation primary response protein 88; NEMO, NF-κB essential modulator; NF-κB, nuclear factor κB; NLR, NOD-like receptor; NOD, nucleotide-binding oligomerization domain; RANK, receptor activator of NF-κB; nucleotide-binding oligomerization domain; RANKL, RANK ligand; RIG-I, retinoic-acid-inducible gene-I; RLR, RIG-I-like receptor; TAB, TAK1 binding protein; TAK1, transforming growth factor-β-activated kinase 1; TGFβRI, transforming growth factor-β receptor I; TLR, Toll-like receptor; TRAF6, tumor necrosis factor receptor associated factor 6; XIAP, X-linked inhibitor of apoptosis.
